Curated chemical-gene interactions, Comparative Toxicogenomics Database
Organism: Homo sapiens

Interactions in context:
- the compound affects the reaction [ochratoxin A results in decreased expression of CLDN3 mRNA] (PMID 27153755)
- the compound inhibits the reaction [fumonisin B1 results in decreased expression of CLDN3 mRNA] (PMID 27153755)
- the compound inhibits the reaction [T-2 Toxin results in decreased expression of CLDN3 mRNA] (PMID 27153755)
- the compound affects the reaction [ochratoxin A results in decreased expression of CLDN4 mRNA] (PMID 27153755)
- the compound inhibits the reaction [fumonisin B1 results in decreased expression of CLDN4 mRNA] (PMID 27153755)
- the compound inhibits the reaction [T-2 Toxin results in decreased expression of CLDN4 mRNA] (PMID 27153755)
- the compound affects the reaction [ochratoxin A results in decreased expression of OCLN mRNA] (PMID 27153755)
- the compound inhibits the reaction [fumonisin B1 results in decreased expression of OCLN mRNA] (PMID 27153755)
- the compound inhibits the reaction [T-2 Toxin results in decreased expression of OCLN mRNA] (PMID 27153755)

Effects on cell and tissue processes:
- the compound inhibits the reaction [Aflatoxin B1 results in increased cell death], in Caco-2 Cells (PMID 27153755)
- the compound inhibits the reaction [fumonisin B1 results in increased cell death], in Caco-2 Cells (PMID 27153755)
- the compound inhibits the reaction [ochratoxin A results in increased cell death], in Caco-2 Cells (PMID 27153755)

Compound: illite (MeSH C099089)
